HexR regulon
Shewanella sp MR-4, RegPrecise 3

Biological process: Central carbohydrate metabolism
Effector: 2-keto-3-deoxy-6-phosphogluconate
Regulator family: RpiR
Regulator locus tag: Shewmr4_2047
Regulog: HexR - Shewanellaceae
Regulator type: Transcription factor
Regulation mode: repressor (activator)
Size: 31 genes in 17 operons
Method: comparative genomics reconstruction; positions are relative to the first gene's start codon

Regulated operons:
Operon gapA2
  Site: TGGTAATTTTACTACCA at -49 (score 4.6)
  gapA2 (Shewmr4_2023): glyceraldehyde-3-phosphate dehydrogenase, type I
Operon tal-pgi
  Site: TTGTAATTTTTTTACAT at -104 (score 5.3)
  tal (Shewmr4_2967): transaldolase
  pgi (Shewmr4_2968): Glucose-6-phosphate isomerase (EC 5.3.1.9)
Operon nupC
  Site: TTGAAATTAAACTCCAA at -125 (score 4.4)
  nupC (Shewmr4_1035): nucleoside transporter, NupC family
Operon cdd
  Site: CCGTAACAAAATTACTA at -57 (score 4.4)
  cdd (Shewmr4_2411): cytidine deaminase
Operon adhE
  Site: CTGTATTTTTATTACAT at -134 (score 4.8)
  adhE (Shewmr4_1683): Alcohol dehydrogenase (EC 1.1.1.1)
Operon deoA-deoB-deoD
  Site: TTGTAATATTGCTACAG at -85 (score 4.9)
  deoA (Shewmr4_1038): Thymidine phosphorylase (EC 2.4.2.4)
  deoB (Shewmr4_1039): Phosphopentomutase (EC 5.4.2.7)
  deoD (Shewmr4_1040): Purine nucleoside phosphorylase (EC 2.4.2.1)
Operon gnd
  Site: TGGTAATTAAGTTACAA at -82 (score 5)
  gnd (Shewmr4_1609): 6-phosphogluconate dehydrogenase, decarboxylating (EC 1.1.1.44)
Operon aceB-aceA
  Site: TGGTAATTAAATTACGT at -351 (score 4.7)
  aceB (Shewmr4_2767): Malate synthase (EC 2.3.3.9)
  aceA (Shewmr4_2766): Isocitrate lyase (EC 4.1.3.1)
Operon gcvT-gcvH-gcvP
  Site: ATGTAAAAAAATTACAT at -322 (score 5.1)
  gcvT (Shewmr4_3331): Aminomethyltransferase (glycine cleavage system T protein) (EC 2.1.2.10)
  gcvH (Shewmr4_3330): Glycine cleavage system H protein
  gcvP (Shewmr4_3329): Glycine dehydrogenase [decarboxylating] (glycine cleavage system P protein) (EC 1.4.4.2)
Operon mcp2
  Site: ATGTAATTTAATTACAT at -48 (score 5.5)
  mcp2 (Shewmr4_3728): methyl-accepting chemotaxis sensory transducer
Operon zwf-pgl-edd-eda
  Site: CTGTTGTTATATTACAA at -79 (score 5)
  zwf (Shewmr4_2046): Glucose-6-phosphate 1-dehydrogenase (EC 1.1.1.49)
  pgl (Shewmr4_2045): 6-phosphogluconolactonase (EC 3.1.1.31), eukaryotic type
  edd (Shewmr4_2044): Phosphogluconate dehydratase (EC 4.2.1.12)
  eda (Shewmr4_2043): 2-dehydro-3-deoxyphosphogluconate aldolase (EC 4.1.2.14)
Operon nqrA-nqrB-nqrC-nqrD-nqrE-nqrF
  Site: TTGTTATAAAACTACAT at -181 (score 5)
  nqrA (Shewmr4_0748): NADH:ubiquinone oxidoreductase, Na translocating, alpha subunit
  nqrB (Shewmr4_0749): NADH:ubiquinone oxidoreductase, Na translocating, hydrophobic membrane protein NqrB
  nqrC (Shewmr4_0750): NADH:ubiquinone oxidoreductase, Na translocating, gamma subunit
  nqrD (Shewmr4_0751): NADH:ubiquinone oxidoreductase, Na translocating, hydrophobic membrane protein NqrD
  nqrE (Shewmr4_0752): NADH:ubiquinone oxidoreductase, Na translocating, hydrophobic membrane protein NqrE
  nqrF (Shewmr4_0753): NADH:ubiquinone oxidoreductase, Na translocating, beta subunit
Operon hexR
  Site: TTGTAATATAACAACAG at -250 (score 5)
  hexR (Shewmr4_2047): Central carbohydrate metabolism transcription regulator HexR, RpiR family
Operon ppsA
  Site: TAGTAATAAAATTACAA at -112 (score 5.5)
  ppsA (Shewmr4_1592): Phosphoenolpyruvate synthase (EC 2.7.9.2)
Operon phk
  Site: TTGTAAGAAAATTACAA at -73 (score 5.4)
  phk (Shewmr4_2965): Xylulose-5-phosphate phosphoketolase (EC 4.1.2.9)
Operon gapB
  Site: CTCTAATAAAATTACAG at -183 (score 5)
  gapB (Shewmr4_2021): NADPH-dependent glyceraldehyde-3-phosphate dehydrogenase (EC 1.2.1.13)
Operon pykA
  Site: TTGTAACTTTACTACAT at -75 (score 5)
  pykA (Shewmr4_2048): Pyruvate kinase (EC 2.7.1.40)
